One subsystem of Human-GEM, a genome-scale metabolic model of Homo sapiens: 25 reactions and 31 genes.

1. Propanoate:CoA ligase (AMP-forming), EC 6.2.1.17, 6.2.1.1
   ATP + CoA + propanoate -> AMP + PPi + propanoyl-CoA  (cytosol)
   Genes: ACSS3 or ACSS2 or ACSS1
   Evidence: PMID 11013297, 10843999, 11150295, 1924964, 2009071, 7341659
   Rhea 20374; KEGG R00925; MetaNetX MNXR190519

2. Propionyladenylate:CoA propionyltransferase, EC 6.2.1.17, 6.2.1.1
   AMP + H+ + propanoyl-CoA <-> CoA + propinol adenylate  (cytosol)
   Genes: ACSS3 or ACSS2 or ACSS1
   Evidence: PMID 10843999, 1924964, 2009071, 2884217, 7341659
   KEGG R00926; MetaNetX MNXR189036

3. OAA to 2-methylcitrate conversion
   H2O + OAA + propanoyl-CoA -> 2-methylcitrate + CoA + H+  (cytosol)
   Rhea 57493; KEGG R00931; MetaNetX MNXR189719

4. Propanoate:CoA ligase (AMP-forming), EC 6.2.1.17, 6.2.1.1
   ATP + CoA + propanoate -> AMP + PPi + propanoyl-CoA  (mitochondria)
   Genes: ACSS3 or ACSS2 or ACSS1
   Evidence: PMID 10843999, 11150295, 1924964, 2009071, 7341659
   Rhea 20376; KEGG R00925; MetaNetX MNXR190519

5. medium-chain acyl-CoA dehydrogenase (propanoyl-CoA), EC 1.3.8.7, 1.3.8.8, 1.3.8.9
   FAD + propanoyl-CoA -> acrylyl-CoA + FADH2  (mitochondria)
   Genes: ACADS or ACADSB
   Evidence: PMID 10502673, 3597357, 4062874
   MetaNetX MNXR146098

6. Formation of 2-Methyl-3-Oxo-Valeryl Coa, EC 2.3.1.9
   2 propanoyl-CoA <-> CoA + 2-methyl-3-oxo-valeryl-CoA  (mitochondria)
   Genes: ACAT1
   MetaNetX MNXR153888

7. Formation of 2-Methyl-3-Oxo-Valerate
   H2O + 2-methyl-3-oxo-valeryl-CoA -> CoA + H+ + 2-Methyl-3-Oxo-Valerate  (mitochondria)
   MetaNetX MNXR153886

8. malonyl-CoA carboxy-lyase (acetyl-CoA-forming), EC 4.1.1.9
   H+ + malonyl-CoA -> acetyl-CoA + CO2  (cytosol)
   Genes: MLYCD
   Evidence: PMID 101148, 10455107, 15003260, 4180063, 4731972, 5578610, 9869665
   Rhea 18782; KEGG R00233; MetaNetX MNXR188377

9. malonyl-CoA carboxy-lyase (acetyl-CoA-forming), EC 4.1.1.9
   H+ + malonyl-CoA -> acetyl-CoA + CO2  (peroxisome)
   Genes: MLYCD
   Evidence: PMID 101148, 10455107, 15003260, 4180063, 4731972, 5578610, 9869665
   Rhea 18782; KEGG R00233; MetaNetX MNXR188377

10. ATP:propanoate adenylyltransferase, EC 6.2.1.1, 6.2.1.17
   ATP + H+ + propanoate -> PPi + propinol adenylate  (cytosol)
   Genes: ACSS3 or ACSS2 or ACSS1
   Evidence: PMID 10843999, 1924964, 2009071, 2884217, 7341659
   KEGG R01354; MetaNetX MNXR189111

11. ATP:propanoate adenylyltransferase, EC 6.2.1.1, 6.2.1.17
   ATP + H+ + propanoate -> PPi + propinol adenylate  (mitochondria)
   Genes: ACSS3 or ACSS2 or ACSS1
   Evidence: PMID 10843999, 1924964, 2009071, 2884217, 7341659
   KEGG R01354; MetaNetX MNXR189111

12. Acetoacetate carboxy-lyase (acetone-forming)
   acetoacetate + H+ -> acetone + CO2  (mitochondria)
   Evidence: PMID 4076528, 4624981, 963888, 12726989
   Rhea 19730; KEGG R01366; MetaNetX MNXR95442
   Note: Acetoacetate decarboxylates non-enzymatically; no mammalian acetoacetate decarboxylase gene is known (PMID:12726989). A weak activity attributed to serum albumin was reported (PMID:4624981, PMID:963888).

13. 3-hydroxyisobutyryl-CoA hydrolase (3-hydroxypropionyl-CoA), EC 3.1.2.4
   3-hydroxypropionyl-CoA + H2O -> CoA + H+ + hydracrylate  (mitochondria)
   Genes: HIBCH
   Evidence: PMID 10989434, 8188708, 8824301
   KEGG R03158; MetaNetX MNXR190438

14. 3-hydroxypropanoate:NAD+ oxidoreductase, EC 1.1.1.59
   hydracrylate + NAD+ -> 3-oxopropanoate + H+ + NADH  (mitochondria)
   Evidence: PMID 13672942
   Rhea 13357; KEGG R01608; MetaNetX MNXR94902

15. 3-Oxopropanoate:NAD+ oxidoreductase (decarboxylating, CoA-acetylating), EC 1.2.1.18, 1.2.1.27
   3-oxopropanoate + CoA + NAD+ -> acetyl-CoA + CO2 + NADH  (mitochondria)
   Genes: ALDH6A1
   Evidence: PMID 10989432, 1527093, 2768248, 4285894
   Rhea 22993; KEGG R00705; MetaNetX MNXR188441

16. 3-hydroxypropionyl-CoA:NADP+ oxidoreductase, EC 1.1.1.-
   3-hydroxypropionyl-CoA + NADP+ <-> H+ + NADPH + 3-oxopropionyl-CoA  (mitochondria)
   Genes: DHRS2 or HTATIP2 or MDH1B or RDH12 or CBR4 or CTBP1 or BDH2 or HSD11B1L or SDR9C7 or SDR42E2 or SDR42E1 or WWOX or ADH5 or AKR1B10 or HSD17B11 or AKR1C4 or HSD17B8 or AKR1B15 or RDH14
   KEGG R04919; MetaNetX MNXR189668

17. 3-oxopropionyl-CoA:NAD+ oxidoreductase
   H2O + NADP+ + 3-oxopropionyl-CoA -> 2 H+ + malonyl-CoA + NADPH  (mitochondria)
   KEGG R00744; MetaNetX MNXR189757

18. malonyl-CoA carboxy-lyase (acetyl-CoA-forming), EC 4.1.1.9
   H+ + malonyl-CoA -> acetyl-CoA + CO2  (mitochondria)
   Genes: MLYCD
   Evidence: PMID 101148, 10455107, 15003260, 4180063, 4731972, 5578610, 9869665
   Rhea 18782; KEGG R00233; MetaNetX MNXR188377

19. 3-Hydroxypropionate Dehydrogenase, EC 1.1.1.59
   hydracrylate + NAD+ <-> 3-oxopropanoate + H+ + NADH  (cytosol)
   Evidence: PMID 4507604
   Rhea 13357; KEGG R01608; MetaNetX MNXR94902

20. acetate-CoA ligase (ADP-forming), EC 6.2.1.13
   ATP + CoA + propanoate -> ADP + Pi + propanoyl-CoA  (cytosol)
   Genes: ACSS2
   Evidence: PMID 10843999
   Rhea 29844; KEGG R00920; MetaNetX MNXR190517

21. 2-Methylisocitrate Dehydratase, EC 4.2.1.99
   H2O + (Z)-But-2-Ene-1,2,3-Tricarboxylate <-> (2S,3R)-3-Hydroxybutane-1,2,3-Tricarboxylate  (cytosol)
   Evidence: PMID 7675781, 856801
   Rhea 17941; KEGG R04425; MetaNetX MNXR145622

22. Formation of 2-Methyl-3-Hydroxy-Valerate
   H+ + NADH + 2-Methyl-3-Oxo-Valerate <-> NAD+ + 2-Methyl-3-Hydroxy-Valerate  (cytosol)
   MetaNetX MNXR153885

23. branched chain keto acid dehydrogenase E1 (2-oxobutyrate), EC 1.2.4.4
   2-oxobutyrate + H+ + thiamin-PP -> CO2 + 2-(1-hydroxypropyl)thiamine diphosphate  (mitochondria)
   Genes: BCKDHA and BCKDHB
   Evidence: PMID 2649080, 283398, 3718468, 9381974
   KEGG R10996; MetaNetX MNXR114300

24. lipoamide to thiamin-PP conversion, EC 1.2.4.4
   lipoamide + 2-(1-hydroxypropyl)thiamine diphosphate -> thiamin-PP + S-propanoyldihydrolipoamide  (mitochondria)
   Genes: BCKDHA and BCKDHB and DBT
   Evidence: PMID 29752936
   KEGG R10997; MetaNetX MNXR114301

25. propanoyl-CoA:enzyme N6-(dihydrolipoyl)lysine S-propanoyltransferase, EC 1.2.4.4
   CoA + S-propanoyldihydrolipoamide -> dihydrolipoamide + propanoyl-CoA  (mitochondria)
   Genes: DBT
   Evidence: PMID 3718468
   KEGG R10998

Genes: ACSS3, ACSS2, ACSS1, ACADS, ACADSB, BCKDHA, BCKDHB, MLYCD, ALDH6A1, HIBCH, DHRS2, HTATIP2, MDH1B, RDH12, CBR4, CTBP1, BDH2, HSD11B1L, SDR9C7, SDR42E2, SDR42E1, WWOX, ADH5, AKR1B10, HSD17B11, AKR1C4, HSD17B8, AKR1B15, RDH14, ACAT1, DBT

Subsystem: Propanoate metabolism